N,N'-bis(dichloroacetyl)-1,8-octamethylenediamine
Homo sapiens, Comparative Toxicogenomics Database, MeSH C002491

N,N'-bis(dichloroacetyl)-1,8-octamethylenediamine results in decreased activity of protein:
- ALDH1A2 (PMID 30958995)

Effects on cell and tissue processes:
- N,N'-bis(dichloroacetyl)-1,8-octamethylenediamine results in decreased cell growth, in A549 Cells (PMID 30958995)
